Relations of Homo sapiens SNF8 in Comparative Toxicogenomics Database, through Pathway Commons
Gene-to-gene relations here were derived automatically, often by joining two papers through a shared chemical. They need not mean that one gene acts on the other.

SNF8 has its expression controlled by NOG [PMID 27188386].
SNF8 has its state changed by AQP7 [PMID 11972053, 32406909]; AQP9 [PMID 11972053, 19341753, 32406909]; AS3MT [PMID 28537708, 32406909]; CTSL [PMID 23968587, 32406909]; GSTO1 [PMID 16930657, 32406909]; PNP [PMID 12928150, 19248796, 32406909]; SLCO1B1 [PMID 16479312, 32406909].
SNF8 is affected by 14-Deoxy-11,12-didehydroandrographolide [PMID 22101062]; N(alpha)-methyl-L-tryptophan [PMID 31054353]; arsenite(3-) [PMID 32406909]; atrazine [PMID 22378314]; benzo[a]pyrene [PMID 27901495, 32717239]; bisphenol A [PMID 20678512, 25181051]; cytarabine [PMID 21198554]; dorsomorphin [PMID 27188386]; hydralazine [PMID 17183730]; ivermectin [PMID 32959892]; lead(0) [PMID 19921347, 28903495]; methylarsonous acid [PMID 24625837]; sunitinib [PMID 31533062]; valproic acid [PMID 17183730, 23179753, 24383497, 25192806, 25979313, 26272509 and 2 more].
SNF8 is in a complex with G3BP1.